# run domain Beclin-1 interacting and cysteine-rich containing protein
KEGG ortholog K19330
Symbol: RUBCN

[Pathways]
- Autophagy - animal (map04140)
- Phagosome (map04145)

[Diseases]
- Autosomal recessive spinocerebellar ataxias (H01891)

[Functional classification]
- KEGG Orthology (KO) > Brite Hierarchies > Protein families: genetic information processing > Membrane trafficking
- Membrane trafficking > Autophagy > Other autophagy associated proteins > Others

[Genes in model organisms]
- Homo sapiens (human): RUBCN
- Mus musculus (house mouse): Rubcn
- Drosophila melanogaster (fruit fly): Rubicon
- Rattus norvegicus (rat): Rubcn
- Danio rerio (zebrafish): rubcn

[References]
- Yang CS et al. The autophagy regulator Rubicon is a feedback inhibitor of CARD9-mediated host innate immunity. Cell Host Microbe 11:277-89 (2012) doi:10.1016/j.chom.2012.01.019
